(S,S)-butanediol degradation

Source: MetaCyc pathway diagram

Identifier: PWY-6388

Processes:
1. (S,S)-2,3-butanediol + NAD+ <=> NADH + (S)-acetoin + H+
   catalysed by: diacetyl (acetoin) reductase; ButA (needs or is activated by Ba2+, Co2+, Mn2+, Ca2+) (inhibited by Cu2+, Hg2+); BudC
